Reactive Oxygen Species (ROS) formation leads to cancer via inflammation pathway
Adverse outcome pathway 505, AOP-Wiki. Short name: ROS formation leads to cancer via inflammation pathway

Abstract:
Reactive oxygen species (ROS) are derived from oxygen molecules and can occur as free radicals (ex. superoxide, hydroxyl, peroxyl) or non-radicals (ex. ozone, singlet oxygen). ROS production occurs via a variety of normal cellular process; however, in stress situations (ex. exposure to radiation, chemical or biological stressors) reactive oxygen species levels dramatically increase and cause damage to cellular components. In this Adverse Outcome Pathway (AOP) we focus on the inflammation response to increases in oxidative stress. Inflammation pathways include a molecular response (ex. interleukins, cytokines, interferons) and produces visible tissue swelling during histology examinations. In this AOP we focus on the apoptosis response to cellular damage. Pathways leading to apoptosis, or single cell death, have traditionally been studied as both independent and simultaneous from pathways leading to necrosis, or tissue-wide cell death, with both overlap and distinct mechanisms (Elmore 2007). For the purposes of this AOP, we are characterizing cancer due to widespread cell-death, and recognize the complications in separating the related apoptosis and necrosis pathways.

Events in order:
1. Molecular initiating event: Increase, Reactive oxygen species [cellular level]
2. Key event: Increase, Oxidative Stress [molecular level]
3. Key event: Increase, Inflammation [cellular level]
4. Key event: General Apoptosis [cellular level]
5. Adverse outcome: Increase, Cancer [tissue level]

Causal links:
- Increase, Reactive oxygen species leads to Increase, Oxidative Stress (adjacent, evidence high)
- Increase, Oxidative Stress leads to Increase, Inflammation (adjacent, evidence high)
- Increase, Inflammation leads to General Apoptosis (adjacent, evidence high)
- General Apoptosis leads to Increase, Cancer (adjacent, evidence high)

Prototypical stressors: Polyethylene AS low Mol.Wt. (CAS 9002-88-4); Polyvinyl chloride (CAS 9002-86-2)

Taxa (evidence): human (high), mouse (high), rat (high)
Life stages: All life stages (high)
Sex: Unspecific (high)

Background:
This Adverse Outcome Pathway (AOP) focuses on the pathway in which an established molecular disruption, increased levels of reactive oxygen species (ROS), leads to increased cancer through inflammation and cell/death/apoptosis. Environmental stressors leading to increased reactive oxygen species result in a variety of stress responses, visible through inflammation. These stress responses have been studied in many eukaryotes, including mammals (humans, lab mice, lab rats), teleost fish, and invertebrates (cladocerans, mussels).

Development strategy:
This AOP was developed as part of an Environmental Protection Agency effort to represent putative AOPs from peer-reviewed literature which were heretofore unrepresented in the AOP-Wiki. Jeong and Choi (2020) and Jeong and Choi (2019) provided initial network analysis from microplastic stressors, guided by weight of evidence from ToxCast assays. These publication, and the work cited within, were used create and support this AOP and its respective KE and KER pages.
The AOP-wiki authors did a further evaluation of published peer-reviewed literature to provide additional evidence in support of the AOP. A companion adverse outcome pathway is planned for an additional pathway initiated by reactive oxygen species (ROS), leading to increased cancer: Decreased, PPARalpha transactivation of gene expression leads to Alteration, lipid metabolism.

Regulatory relevance (Increase, Cancer):
Cancer is a critical endpoint in human health risk assessment. It is embedded in regulatory frameworks for human health protection in many countries (see OSHA 2023 for examples of US regulations and European Parliament 2022 for examples of regulations in Europe).

Overall assessment:
1. Support for Biological Plausibility of Key Event Relationships: Is there a mechanistic relationship between KEup and KEdown consistent with established biological knowledge?
Key Event Relationship (KER) | Level of Support Strong = Extensive understanding of the KER based on extensive previous documentation and broad acceptance.
Relationship 2009: Increased, Reactive oxygen species leads to Oxidative Stress | Strong support. The relationship between increases in reactive oxygen species and oxidative stress is broadly accepted and consistently supported across taxa.
Relationship 2975: Oxidative Stress leads to Increase, Inflammation | Strong support. The relationship between oxidative stress and increased inflammation is established.
Relationship 2976: Increase, Inflammation leads to General Apoptosis | Strong support. The relationship between increased inflammation and general apoptosis is established. Inflammation has been shown as an initiating event for activation of apoptosis; arguably more studies have been conducted linking inflammation to necrosis pathways.
Relationship 2977: General Apoptosis leads to Increase, Cancer | Strong support. The relationship between failure of apoptosis pathways to initiate cell death pathways and increases in cancer is broadly accepted and consistently supported across taxa.
Overall | Strong support. Extensive understanding of the relationships between events from empirical studies from a variety of taxa.

Domain of applicability:
Life Stage: The life stage applicable to this AOP is all life stages. Older individuals are more likely to manifest this adverse outcome pathway (adults > juveniles > embryos) due to accumulation of reactive oxygen species.
Sex: This AOP applies to both males and females.
Taxonomic: This AOP appears to be present broadly, with representative studies including mammals (humans, lab mice, lab rats), teleost fish, and invertebrates (cladocerans, mussels).

Essentiality of the key events:
Support for the essentiality of the key events can be obtained from a wide diversity of taxonomic groups, with mammals (lab ice, lab rats, human cell lines), telost fish, and invertebrates (cladocerans and mussels) particularly well-studied.
2. Essentiality of Key Events: Are downstream KEs and/or the AO prevented if an upstream KE is blocked?
Key Event (KE) | Level of Support Strong = Direct evidence from specifically designed experimental studies illustrating essentiality and direct relationship between key events. Moderate = Indirect evidence from experimental studies inferring essentiality of relationship between key events due to difficulty in directly measuring at least one of key events.
MIE 1115: Increased, Reactive oxygen species | Strong support. Increased Reactive oxygen species (ROS) levels are a primary cause of oxidative stress. Evidence is available from studies of stressor exposure and resulting changes in gene expression and protein/enzyme levels.
KE 1392: Oxidative Stress | Strong support. Oxidative stress is a cause of inflammation. Evidence is available from studies of stressor exposure and resulting changes in gene expression, protein/enzyme levels, and histology.
KE 149: Increase, Inflammation | Strong support. Inflammation is a cause of apoptosis. Evidence is available from studies of stressor exposure and resulting changes in gene expression, protein/enzyme levels, and histology.
KE 1513: General Apoptosis | Moderate support. Failure of apoptosis allows cancer cells to proliferate. Evidence is available from studies of stressor exposure and resulting changes in gene expression, protein/enzyme levels, and histology.
AO 885: Increase, Cancer | Strong support. Cancer proliferates due to a variety of stressors and breakdown of multiple cellular processes. Evidence is available from studies of stressor exposure and resulting changes in gene expression, protein/enzyme levels, and histology.
Overall | Moderate to strong support. Direct evidence from empirical studies for most key events, with more inferential evidence rather than direct evidence for apoptosis.

Weight of evidence:
Path | Support
Increased, Reactive oxygen species leads to Oxidative Stress | Biological plausibility is high. Representative studies have been done with mammals (Liu et al. 2015; Deng et al. 2017; Schrinzi et al. 2017; Jeong and Choi 2020); fish (Oliveira et al. 2013; Lu et al. 2016; Alomar et al. 2017; Chen et al. 2017; Veneman et al. 2017; Barboza et al. 2018; Choi et al. 2018; Espinosa et al. 2018); invertebrates (Browne et al. 2013; Avio et al. 2015; Jeong et al. 2016, 2017; Paul-Pont et al. 2016; Imhof et al. 2017; Lei et al. 2018; Yu et al. 2018).
Oxidative Stress leads to Increase, Inflammation | Biological plausibility is high. Representative studies have been done with mammals (Gamo et al. 2008; Jeong and Choi 2020); fish (Lu et al. 2016; Jin et al. 2018); invertebrates (Lei et al. 2018). For review (Wright and Kelly 2017).
Increase, Inflammation leads to General Apoptosis | Biological plausibility is high. Representative studies have been done with mammals (Gamo et al. 2008); fish (Karami et al. 2016; Lu et al. 2016; Jin et al. 2018). For review (Balkwill 2003, Villeneuve et al. 2018).
General Apoptosis leads to Increase, Cancer | Biological plausibility is high. Representative studies have been done with mammals (Pavet et al. 2014; Jeong and Choi 2020). For review (Heinlein and Chang 2004; Vihervaara and Sistonen 2014).
3. Empirical Support for Key Event Relationship: Does empirical evidence support that a change in KEup leads to an appropriate change in KEdown?
Key Event Relationship (KER) | Level of Support Strong = Experimental evidence from exposure to toxicant shows consistent change in both events across taxa and study conditions.
Relationship 2009: Increased, Reactive oxygen species leads to Oxidative Stress | Strong support. Increases in ROS lead to increases in oxidative stress, primarily from studies examining responses in enzyme and gene levels for enzymes that catalyze reactions that reduce ROS levels.
Relationship 2975: Oxidative Stress leads to Increase, Inflammation | Strong support. Increases in oxidative stress leads to increases in inflammation, primarily from histology studies measuring tissue swelling, and increases in gene levels for proinflammatory mediators.
Relationship 2976: Increase, Inflammation leads to General Apoptosis | Strong support. Increases in inflammation leads to apoptosis, primarily from studies of increased gene expression of tumor necrosis factor.
Relationship 2977: General Apoptosis leads to Increase, Cancer | Strong support. Mechanistic studies show that failure for apoptosis to eliminate cancer cells allows increases in cancer proliferation.
Overall | Strong support. Evidence from empirical studies shows consistent change in both events from a variety of taxa
For overview of the biological mechanisms involved in this AOP, see Liu et al. (2015) and Jeong and Choi (2020); their studies analyzed ToxCast in vitro assays of mammalian acute toxicity data to identify correlations between toxicity pathways and chemical stressors, providing support for the key event relationships represented here.

Known modulating factors:
Modulating Factor (MF) | Influence or Outcome | KER(s) involved
| |

References:
Alomar, C., Sureda, A., Capo, X., Guijarro, B., Tejada, S. and Deudero, S. 2017. Microplastic ingestion by Mullus surmuletus Linnaeus, 1758 fish and its potential for causing oxidative stress. Environmental Research 159: 135-142.
Avio, C.G., Gorbi, S., Milan, M., Benedetti, M., Fattorini, D., D’Errico, G., Pauletto, M., Bargelloni, L., and Regoli, F. 2015. Pollutants bioavailability and toxicological risk from microplastics to marine mussels. Environmental Pollutants 198: 211-222.
Barboza, LG.A., Vieira, L.R., Branco, V., Figueiredo, N., Carvalho, F., Carvalho, C., and Guilhermino, L. 2018. Microplastics cause neurotoxicity, oxidative damage and energy-related changes and interact with the bioaccumulation of mercury in the European seabass, Dicentrachus labrux (Linneaeus, 1758). Aquatic Toxicology 195: 49-57.
Balkwill, F. 2003. Chemokine biology in cancer. Seminars in Immunology 15: 49-55.
Browne, M.A. Niven, S.J., Galloway, T.S., Rowland, S.J., and Thompson, R.C. 2013. Microplastic moves pollutants and additives to worms, reducing functions linked to health and biodiversity. Current Biology 23: 2388-2392.
Chen, Q., Gundlach, M., Yang, S., Jiang, J., Velki, M., Yin, D., and Hollert, H. 2017 Quantitative investigation of the mechanisms of microplastics and nanoplastics toward larvae locomotor activity. Science of the Total Environment 584-585: 1022-1031.
Choi, J.S., Jung, Y.J., Hong, N.H., Hong, S.H., and Park, J.W. 2018. Toxicological effects of irregularly shaped and spherical microplastics in a marine teleost, the sheepshead minnow (Cyprinodon variegatus). Marine Pollution Bulletin 129: 231-240.
Deng, Y., Zhang, Y., Lemos, B., and Ren, H. 2017. Tissue accumulation of microplastics in mice and biomarker responses suggest widespread health risks of exposure. Science Reports 7: 1-10.
Elmore, S. 2007. Apoptosis: A Review of Programmed Cell Death. Toxicologic pathology 35 (4): 495-516.
Espinosa, C., Garcia Beltran, J.M., Esteban, M.A., and Cuesta, A. 2018. In vitro effects of virgin microplastics on fish head-kidney leucocyte activities. Environmental Pollution 235: 30-38.
Gamo, K., Kiryu-Seo, S., Konishi, H., Aoki, S., Matushima, K., Wada, K., and Kiyama, H. 2008. G-protein-coupled receptor screen reveals a role for chemokine recepteor CCR5 in suppressing microglial neurotoxicity. Journal of Neuroscience 28: 11980-11988.
Heinlein, C.A. and Chang, C. 2004. Androgen receptor in prostate cancer. Endocrine Reviews 25: 276-308.
Imhof, H.K., Rusek, J., Thiel, M., Wolinska, J., and Laforsch, C. 2017. Do microplastic particles affect Daphnia magna at the morphological life history and molecular level? Public Library of Science One 12: 1-20.
Jeong, J. and Choi, J. 2019. Adverse outcome pathways potentially related to hazard identification of microplastics based on toxicity mechanisms. Chemosphere 231: 249-255.
Jeong, J. and Choi, J. 2020. Development of AOP relevant to microplastics based on toxicity mechanisms of chemical additives using ToxCast™ and deep learning models combined approach. Environment International 137:105557.
Jeong, C.B., Kang, H.M., Lee, M.C., Kim, D.H., Han, J., Hwang, D.S. Souissi, S., Lee, S.J., Shin, K.H., Park, H.G., and Lee, J.S. 2017. Adverse effects of microplastics and oxidative stress-induced MAPK/NRF2 pathway-mediated defense mechanisms in the marine copepod Paracyclopina nana. Science Reports 7: 1-11.
Jeong, C.B., Wong, E.J., Kang, H.M., Lee, M.C., Hwang, D.S., Hwang, U.K., Zhou, B., Souissi, S., Lee, S.J., and Lee, J.S. 2016. Microplastic size-dependent toxicity, oxidative stress induction, and p-JNK and p-p38 activation in the Monogonout rotifer (Brachionus koreanus). Environmental Science and Technology 50: 8849-8857.
Jin, Y., Xia, J., Pan, Z., Yang, J., Wang, W., and Fu, Z. 2018. Polystyrene microplastics induce microbiota dysbiosis and inflammation in the gut of adult zebrafish. Environmental Pollution 235: 322-329.
Karami, A., Romano, N., Galloway, T. and Hamzah, H. 2016. Virgin microplastics cause toxicity and modulate the impacts of phenanthrene on biomarker responses in African catfish (Clarias gariepinus). Environmental Research 151: 58-70.
Lei, L., Wu, S., Lu, S., Liu, M., Song, Y., Fu, Z., Shi, H., Raley-Susman, K.M., and He, D. 2018. Microplastic particles cause intestinal damage and other adverse effects in zebrafish Danio rerio and nematode Caenorhabditis elegans. Science of the Total Environment 619-620: 1-8.
Liu, J., Mansouri, K., Judson, R.S., Martin, M.T., Hong, H., Chen, M., Xu, X., Thomas, R.S., and Shah, I. 2015. Predicting hepatoxicity using ToxCast in vitro bioactivity and chemical structure. Chemical Research in Toxicology 28: 738-751.
Lu, Y., Zhang, Y., Dengy, Y., Jiang, W., Zhao, Y., Geng, J., Ding, L., Ren, H. 2016. Uptake and accumulation of polystyrene microplastics in zebrafish (Danio rerio) and toxic effects in liver. Environmental Science and Technology 50: 4054-4060.
Oliveira, M., Ribeiro, A., Hylland, K., and Guilhermino, L. 2013. Single and combined effects of microplastics and pyrene on juveniles (0+ group) of the common goby Pomatoschistus microps (Teleostei, Gobiidae). Ecological Indicators 34: 641-647.
Paul-Pont, I., Lacroix, C., Gonzalez Fernandez, D., Hegaret, H., Lambert, C., Le Goic, N., Frere, L., Cassone, A.L., Sussarellu, R. Fabioux, C., Guyomarch, J., Albentosa, M., Huvet, A., and Soudant, P. 2016. Exposure of marine mussels Mytillus spp. to polystyrene microplastics: Toxicity and influence on fluoranthene bioaccumulation. Environmental Pollution 216: 724-737.
Pavet, V., Shlyakhtina, Y., He, T., Ceschin, D.G., Kohonen, P., Perala, M., Kallioniemi, O., and Gronemeyer, H. 2014. Plasminogen activator urokinase expression reveals TRAIL responsiveness and support fractional survival of cancer cells. Cell Death and Disease 5: e1043.
Schrinzi, G.F., Perez-Pomeda, I., Sanchis, J., Rossini, C., Farre, M., and Barcelo, D. 2017. Cytotoxic effects of commonly used nanomaterials and microplastics on cerebral and epithelial human cells. Environmental Research 159: 579-587.
Veneman, W.J., Spaink, H.P., Brun, N.R., Bosker, T., and Vijver, M.G. 2017. Pathway analysis of systemic transcriptome responses to injected polystyrene particles in zebrafish larvae. Aquatic Toxicology 190: 112-120.
Vihervaara, A. and Sistonen, L. 2014. HSF1 at a glance. Journal of Cell Scientce 127: 261-266.
Villeneuve, D.L., Landesmann, B., Allavena, P., Ashley, N., Bal-Price, A., Corsini, E., Halappanavar, S., Hussell, T., Laskin, D., Lawrence, T., Nikolic-Paterson, D., Pallary, M., Paini, A., Pietrs, R., Roth, R., and Tschudi-Monnet, F. 2018. Toxicological Sciences 346:352.
Wright, S.L. and Kelly, F.J. 2017. Plastic and human health: a micro issue? Enviromental Science and Technology 51: 6634-6647.
Yu, P., Liu, Z., Wu, D., Chen, M., Lv, W., and Zhao, Y. 2018. Accumulation of polystyrene microplastics in juvenile Eriocheir sinensis and oxidative stress effects in the liver. Aquatic Toxicology 200: 28-36.